MNXR102387: Phosphatidate scramblase

Reaction: Phosphatidate(2-) [side 1] = Phosphatidate(2-) [side 2]
Mass and charge balanced. Transport between compartments.
Compounds:
- Phosphatidate(2-) (MNXM162299; biggM:pa_cho)

The same reaction in each source database:
- BiGG PA_CHOter (Phosphatidate scramblase): Phosphatidate(2-) [endoplasmic reticulum] = Phosphatidate(2-) [cytosol]
- BiGG PA_CHOtg (Phosphatidate scramblase): Phosphatidate(2-) [Golgi] = Phosphatidate(2-) [cytosol]
- BiGG PA_CHOtn (Phosphatidate transport, nuclear): Phosphatidate(2-) [nucleus] = Phosphatidate(2-) [cytosol]
